Peptide transporter

Organism: Bacillus subtilis 168
Source: SubtiWiki functional category

Genes and their functions:
- dtpT (BSU_03670): uptake of di- and tripeptides
   product: peptide transporter
   localization: cell membrane (according to UniProt)

Parent categories: Cellular processes > Transporters > Transporters/ other
